MNXR154381: R 3 Hydroxyacid Acyl CoA Synthetase C100

Reaction: 3 hydroxydecanoic acid + ATP + CoA = diphosphate + (R)-Hydroxydecanoyl-CoA + AMP
Not balanced or not checked.
Compounds:
- 3 hydroxydecanoic acid (MNXM1092438; biggM:R_3hdcaa)
- ATP (MNXM3; chebi:30616), C10H12N5O13P3, charge -4, SMILES NC1=NC=NC2=C1N=CN2[C@@H]1O[C@H](COP(=O)([O-])OP(=O)([O-])OP(=O)([O-])[O-])[C@@H](O)[C@H]1O
- CoA (MNXM727276; chebi:57287), C21H32N7O16P3S, charge -4, SMILES CC(C)(COP(=O)([O-])OP(=O)([O-])OC[C@H]1O[C@@H](N2C=NC3=C2N=CN=C3N)[C@H](O)[C@@H]1OP(=O)([O-])[O-])[C@@H](O)C(=O)NCCC(=O)NCCS
- diphosphate (MNXM11; chebi:33019), HO7P2, charge -3, SMILES [H]OP(=O)([O-])OP(=O)([O-])[O-]
- (R)-Hydroxydecanoyl-CoA (MNXM4928; biggM:R_3hdcoa)
- AMP (MNXM728294; chebi:456215), C10H12N5O7P, charge -2, SMILES NC1=NC=NC2=C1N=CN2[C@@H]1O[C@H](COP(=O)([O-])[O-])[C@@H](O)[C@H]1O

The same reaction in each source database:
- BiGG ACSPHAC100 (R 3 Hydroxyacid Acyl CoA Synthetase C100): AMP C10H12N5O7P + Diphosphate + (R)-Hydroxydecanoyl-CoA = ATP C10H12N5O13P3 + Coenzyme A + 3 hydroxydecanoic acid
